membrane dipeptidase (EC 3.4.13.19): catalytic mechanism

Renal Dipeptidase (hrDP), sourced from Homo sapiens, is a membrane-bound glyco-protein involved in hydrolysis of dipeptides. Hydrophobic dipeptides are cleaved preferentially, including prolyl amino acids. In the renal cortex, it is bound to the microvillar membranes in the brush-border region of proximal tubules. hrDP is involved in the hydrolytic metabolism of penem and carbapenem beta-lactam antibiotics. It also plays important roles in the renal metabolism of glutathione.
Reference protein: Dipeptidase 1, DPEP1 (P16444) of Homo sapiens (Human)
Reaction: L-aminoacyl-L-amino acid zwitterion (CHEBI:77460) + water (CHEBI:15377) => 2 L-alpha-amino acid zwitterion (CHEBI:59869)

Mechanism proposal 1 (rating 3 of 3): Asp 288 deprotonates a water molecule in the active site. The activated water molecule performs nucleophilic attack upon the carbonyl group of the amide. An oxyanion tetrahedral transition state is formed. This is stabilised electrostatically by protonated His 152. The tetrahedral transition state then collapses and the amine group of the scissile amide bond leaves.
Step 1. Asp288 deprotonates the zinc activated water molecule.
Step 2. The activated hydroxide attacks the peptide carbonyl in a nucleophilic addition.
Step 3. The oxyanion initiates an elimination that cleaves the peptide bond, releasing the amino acid products, the N-terminus then protonates from Asp288
Chemical components: bimolecular nucleophilic addition, intermediate terminated, overall product formed, native state of enzyme regenerated, unimolecular elimination by the conjugate base, intermediate collapse, overall reactant used, intermediate formation, proton transfer
References: Crystal Structure of Human Renal Dipeptidase Involved in β-Lactam Hydrolysis (PMID:12144777); Dipeptide hydrolysis by the dinuclear zinc enzyme human renal dipeptidase: mechanistic insights from DFT calculations. (PMID:19879002)

Catalytic residues:
- Glu141 (Glu125 in PDB 1itq chain A, CATH 3.20.20.140): metal ligand
- His214 (His198 in PDB 1itq chain A, CATH 3.20.20.140): metal ligand
- His168 (His152 in PDB 1itq chain A, CATH 3.20.20.140): electrostatic stabiliser, hydrogen bond donor
- His235 (His219 in PDB 1itq chain A, CATH 3.20.20.140): metal ligand
- Asp38 (Asp22 in PDB 1itq chain A, CATH 3.20.20.140): metal ligand
- Asp304 (Asp288 in PDB 1itq chain A, CATH 3.20.20.140): hydrogen bond acceptor, hydrogen bond donor, proton acceptor, proton donor
- His36 (His20 in PDB 1itq chain A, CATH 3.20.20.140): metal ligand
